ZNF470
Organism: Homo sapiens
Identifier: Q6ECI4
Protein name: Zinc finger protein 470

Regulation collected from pathway and interaction resources:
- E2F4 (Transcription factor E2F4) regulates transcription of ZNF470 [HTRIdb; PMID 17531812]

Intercellular roles and location: intracellular